homeobox protein SEBOX
KEGG ortholog K24904
Symbol: SEBOX

## Functional classification
* KEGG Orthology (KO) > Brite Hierarchies > Protein families: genetic information processing > Transcription factors
* Transcription factors > Eukaryotic type > Helix-turn-helix > Homeo domain Paired-related

## Genes in model organisms
* Homo sapiens (human): SEBOX
* Mus musculus (house mouse): Sebox
* Rattus norvegicus (rat): Sebox
* Danio rerio (zebrafish): sebox

## References
* Cinquanta M et al. Mouse Sebox homeobox gene expression in skin, brain, oocytes, and two-cell embryos. Proc Natl Acad Sci U S A 97:8904-9 (2000) PMID:10922053
